alpha-viniferin
Homo sapiens, Comparative Toxicogenomics Database, MeSH C064176

Alpha-viniferin analog results in increased activity of protein:
- CASP3, CASP8, CASP9 (PMID 16158945)

Alpha-viniferin results in increased activity of protein:
- CASP3, CASP8, CASP9 (PMID 16158945)

Alpha-viniferin results in decreased activity of protein:
- ABCC1 (PMID 16827148)

Interactions in context:
- alpha-viniferin inhibits the reaction [ABCC1 protein results in increased transport of 2',7'-bis-(carboxypropyl)-5(6)-carboxyfluorescein] (PMID 16827148)

Effects on cell and tissue processes:
- alpha-viniferin analog results in increased positive regulation of apoptotic DNA fragmentation, in HL-60 Cells (PMID 16158945)
- alpha-viniferin results in increased positive regulation of apoptotic DNA fragmentation, in HL-60 Cells (PMID 16158945)
- alpha-viniferin analog results in increased positive regulation of cell death, in Mouth, Epithelial Cells, Cell Line, Tumor (PMID 16158945)
- alpha-viniferin analog results in increased positive regulation of cell death, in Submandibular Gland, Cell Line, Tumor (PMID 16158945)
- alpha-viniferin analog results in increased positive regulation of cell death, in Gingiva, Fibroblasts, Cells, Cultured (PMID 16158945)
- alpha-viniferin analog results in increased positive regulation of cell death, in Dental Pulp, Cells, Cultured (PMID 16158945)
- alpha-viniferin analog results in increased positive regulation of cell death, in Periodontal Ligament, Fibroblasts, Cells, Cultured (PMID 16158945)
- alpha-viniferin results in increased positive regulation of cell death, in Mouth, Epithelial Cells, Cell Line, Tumor (PMID 16158945)
- alpha-viniferin results in increased positive regulation of cell death, in Submandibular Gland, Cell Line, Tumor (PMID 16158945)
- alpha-viniferin results in increased positive regulation of cell death, in Gingiva, Fibroblasts, Cells, Cultured (PMID 16158945)
- alpha-viniferin results in increased positive regulation of cell death, in Dental Pulp, Cells, Cultured (PMID 16158945)
- alpha-viniferin results in increased positive regulation of cell death, in Periodontal Ligament, Fibroblasts, Cells, Cultured (PMID 16158945)
